ITGAV-ITGB3-PPAP2b complex
Homo sapiens, CORUM

Synonyms: integrin complex
Functions: blood vessel development; vasculature development; plasma membrane; cell adhesion
Purification: affinity chromatography technology
Reference: PMID 16099422

Subunits (3):
- ITGAV (integrin subunit alpha V): Integrin alpha-V
- ITGB3 (integrin subunit beta 3): Integrin beta-3
- PLPP3 (phospholipid phosphatase 3): Phospholipid phosphatase 3
